Candidate Homo sapiens genes, from OCR of the figure and alias matching: WNT5A, LRP5, WNT3A, EGFR, LDHA, PDK1, PFKP

Caption: Non-canonical Wnt pathway and metabolic regulation. The Wnt pathway regulates glycolysis and mitochondrial respiration in a β-catenin-independent manner. Wnt5a promotes aerobic glycolysis through activation of the mTORC2-AKT pathway, the co-receptor LRP5. Activation of AKT enhances glycolytic metabolism to meet cellular energy demands. Wnt3a regulates cellular metabolism through a distinct β-catenin-independent mechanism by engaging EGFR, though the exact interaction remains unclear. Wnt3a promotes lactate production by phosphorylating phosphofructokinase platelet type (PFKP) at residue S386 and activating lactate dehydrogenase A (LDH-A). This increases lactate concentration, supporting glycolytic flux. Simultaneously, Wnt3a inhibits mitochondrial respiration by upregulating pyruvate dehydrogenase kinase-1 (PDK-1), which phosphorylates and inactivates pyruvate dehydrogenase (PDH). As a result, pyruvate is diverted away from the Krebs cycle and toward fermentation, enhancing glycolysis. Together, Wnt5a and Wnt3a reprogram cellular metabolism to favor glycolysis, bypassing mitochondrial respiration through β-catenin-independent pathways
Paper: Targeting Wnt-driven metabolic adaptations in cancer: integrating glycolysis, glutaminolysis, IDO1-mediated immune evasion, and therapeutic delivery strategies. Eric Flores-Hernández, et al. Front Cell Dev Biol. 2025;13(NA). PMC12411565, F4
Pathway figure: Non-canonical Wnt pathway and metabolic regulation
